UMP biosynthesis via salvage pathway in Streptococcus uberis (strain ATCC BAA-854 / 0140J)

Class: Pyrimidine metabolism

Sub-pathway: UMP from uracil
Step 1 of 1: Uracil phosphoribosyltransferase, gene upp (SUB0428), UniProt B9DTU7, EC 2.4.2.9
  UMP + diphosphate = 5-phospho-alpha-D-ribose 1-diphosphate + uracil [RHEA:13017]
  Cofactors: Mg(2+)
  Regulation: Allosterically activated by GTP.
  Evidence for the pathway: by sequence model

Sub-pathway: UMP from uridine
Step 1 of 1: Uridine kinase, gene udk (SUB1217), UniProt B9DSN2, EC 2.7.1.48
  uridine + ATP = UMP + ADP + H(+) [RHEA:16825]
  cytidine + ATP = CMP + ADP + H(+) [RHEA:24674]
  Location: Cytoplasm
  Evidence for the pathway: by sequence model
